iSFxv_1172: Glycolysis/Gluconeogenesis
Organism: Shigella flexneri 2002017
22 reactions and 31 genes.

1. Enolase (ENO), EC 4.2.1.11
   D-Glycerate 2-phosphate ⇌ H2O + Phosphoenolpyruvate  (cytosol)
   Genes: eno [SFxv_3065]

2. Pyruvate kinase (PYK), EC 2.7.1.40
   ADP + H+ + Phosphoenolpyruvate → ATP + Pyruvate  (cytosol)
   Genes: pykA [SFxv_2088] or pykF [SFxv_1912]

3. Pyruvate dehydrogenase (PDH), EC 1.8.1.4, 1.2.1.51, 1.2.4.1, 2.3.1.12
   Coenzyme A + Nicotinamide adenine dinucleotide + Pyruvate → Acetyl-CoA + CO2 + Nicotinamide adenine dinucleotide - reduced  (cytosol)
   Genes: aceE [SFxv_0117] and aceF [SFxv_0118] and lpd [SFxv_0119]

4. Phosphoenolpyruvate synthase (PPS), EC 2.7.9.2
   ATP + H2O + Pyruvate → AMP + 2 H+ + Phosphoenolpyruvate + Phosphate  (cytosol)
   Genes: pps [SFxv_1712]

5. Glucose-1-phosphatase (G1PPpp), EC 3.1.3.10
   D-Glucose 1-phosphate + H2O → D-Glucose + Phosphate  (periplasm)
   Genes: agp [SFxv_1091]

6. Phosphoglycerate mutase (PGM), EC 5.4.2.1, 5.4.2.11, 5.4.2.12
   D-Glycerate 2-phosphate ⇌ 3-Phospho-D-glycerate  (cytosol)
   Genes: gpmM [SFxv_3979] or ytjC [SFxv_4821] or gpmA [SFxv_0605]

7. Phosphoglycerate kinase (PGK), EC 2.7.2.3
   3-Phospho-D-glycerate + ATP ⇌ 3-Phospho-D-glyceroyl phosphate + ADP  (cytosol)
   Genes: pgk [SFxv_3190]

8. Glyceraldehyde-3-phosphate dehydrogenase (GAPD), EC 1.2.1.12, 1.2.1.59
   Glyceraldehyde 3-phosphate + Nicotinamide adenine dinucleotide + Phosphate ⇌ 3-Phospho-D-glyceroyl phosphate + H+ + Nicotinamide adenine dinucleotide - reduced  (cytosol)
   Genes: gapA [SFxv_1630]

9. Fructose-bisphosphate aldolase (FBA), EC 4.1.2.13
   D-Fructose 1,6-bisphosphate ⇌ Dihydroxyacetone phosphate + Glyceraldehyde 3-phosphate  (cytosol)
   Genes: fbaB [SFxv_2388] or ydjI [SFxv_1636] or fbaA [SFxv_3189]

10. Triose-phosphate isomerase (TPI), EC 5.3.1.1
   Dihydroxyacetone phosphate ⇌ Glyceraldehyde 3-phosphate  (cytosol)
   Genes: tpiA [SFxv_4358]

11. Fructose 6-phosphate aldolase (F6PA), EC 4.1.2
   D-Fructose 6-phosphate ⇌ Dihydroxyacetone + Glyceraldehyde 3-phosphate  (cytosol)
   Genes: fsaA [SFxv_0845]

12. Fructose-bisphosphatase (FBP), EC 3.1.3.11
   D-Fructose 1,6-bisphosphate + H2O → D-Fructose 6-phosphate + Phosphate  (cytosol)
   Genes: glpX [SFxv_4364] or fbp [SFxv_4643] or yggF [SFxv_3199]

13. Phosphofructokinase (PFK), EC 2.7.1.11
   ATP + D-Fructose 6-phosphate → ADP + D-Fructose 1,6-bisphosphate + H+  (cytosol)
   Genes: pfkA [SFxv_4355] or pfkB [SFxv_1690]

14. Glucose-6-phosphate isomerase (PGI), EC 5.3.1.9
   D-Glucose 6-phosphate ⇌ D-Fructose 6-phosphate  (cytosol)
   Genes: pgi [SFxv_4557]

15. Glucose-6-phosphate phosphatase (G6PP), EC 3.1.3.9, 3.1.3.58
   D-Glucose 6-phosphate + H2O → D-Glucose + Phosphate  (cytosol)
   Genes: ybiV [SFxv_0842]

16. Hexokinase (D-glucose:ATP) (HEX1), EC 2.7.1.1, 2.7.1.2
   ATP + D-Glucose → ADP + D-Glucose 6-phosphate + H+  (cytosol)
   Genes: glk [SFxv_2701]

17. Glycogen debranching enzyme (bglycogen -> glycogen) (GLDBRAN2), EC 2.4.1.18
   Branching glycogen → Glycogen  (cytosol)
   Genes: glgX [SFxv_3771]

18. 1,4-alpha-glucan branching enzyme (glycogen -> bglycogen) (GLBRAN2), EC 2.4.1.18
   Glycogen → Branching glycogen  (cytosol)
   Genes: glgB [SFxv_3772]

19. Glycogen phosphorylase (GLCP2), EC 2.4.1.1
   Branching glycogen + Phosphate → D-Glucose 1-phosphate  (cytosol)
   Genes: malP [SFxv_3756]

20. Glucose-1-phosphate adenylyltransferase (GLGC), EC 2.7.7.27
   ATP + D-Glucose 1-phosphate + H+ → ADPglucose + Diphosphate  (cytosol)
   Genes: glgC [SFxv_3770]

21. Glycogen synthase (ADPGlc) (GLCS1), EC 2.4.1.21
   ADPglucose → ADP + Glycogen + H+  (cytosol)
   Genes: glgA [SFxv_3769]

22. Glycogen phosphorylase (GLCP)
   Glycogen + Phosphate → D-Glucose 1-phosphate  (cytosol)
   Genes: malP [SFxv_3756]